Organism: Homo sapiens
Source: UniProt tissue, tissue

Members (4):
- CYP19A1, GPR33, PLD6, STAR

Category: Gonads